# TRIM2 mutation
KEGG variant 23321v1, Homo sapiens
Type: Loss of function
Gene: TRIM2  tripartite motif containing 2

Variations:
- mutations; OmimVar: 614141

Networks:
- Cytoskeleton in neurons (nt06541)

Diseases:
- Charcot-Marie-Tooth disease (H00264)

References:
- Ylikallio E et al. Deficiency of the E3 ubiquitin ligase TRIM2 in early-onset axonal neuropathy. Hum Mol Genet 22:2975-83 (2013) PMID:23562820
